Organism: Mus musculus
Source: MitoCarta3.0 (Rath et al. 2021, PMID:33174596)

Members (9):
- Slc25a11 (solute carrier family 25 (mitochondrial carrier oxoglutarate carrier), member 11): (inner membrane)
- Mdh2 (malate dehydrogenase 2, NAD (mitochondrial)): (matrix)
- Pcx (pyruvate carboxylase): (matrix)
- Mpc1 (mitochondrial pyruvate carrier 1): (inner membrane)
- Mpc2 (mitochondrial pyruvate carrier 2): (inner membrane)
- Pck2 (phosphoenolpyruvate carboxykinase 2 (mitochondrial)): (matrix)
- Slc25a10 (solute carrier family 25 (mitochondrial carrier, dicarboxylate transporter), member 10): (inner membrane)
- Mpc1l (mitochondrial pyruvate carrier 1 like): (inner membrane)
- Slc25a1 (solute carrier family 25 (mitochondrial carrier, citrate transporter), member 1): (inner membrane)

Mitochondrial pathway: Gluconeogenesis
Parent terms: is a Carbohydrate metabolism
